EC 6.3.1.2: glutamine synthetase (BRENDA) (part 9 of 15)
Reaction: ATP + L-glutamate + NH3 = ADP + phosphate + L-glutamine

Protein in Bifidobacterium pseudolongum: A [Hatanaka 1987a]; B; A [Hatanaka 1987b]
Substrates and products in Bifidobacterium pseudolongum: ATP + L-Glu + ethylamine -> ADP + phosphate + ? (slightly effective) [Hatanaka 1987a]; ATP + L-Glu + hydroxylamine -> ADP + phosphate + gamma-glutamyl hydroxamate (10% of the activity relative to NH4+) [Hatanaka 1987a]; ATP + L-Glu + methylamine -> ADP + phosphate + ? (slightly effective) [Hatanaka 1987a]; ATP + L-Glu + NH4+ -> ADP + phosphate + L-Gln [Hatanaka 1987a, Hatanaka 1987b]; Gln + hydroxylamine + ADP -> gamma-Glutamylhydroxamate + NH4+ + ? [Hatanaka 1987a]; GTP + L-Glu + NH4+ -> GDP + phosphate + L-Gln (no activity) [Hatanaka 1987a]
Metals and ions in Bifidobacterium pseudolongum: Co2+ (maximal activity at a ration of ATP to Co2+ of 1.0. The addition of 3 mM Co2+ to the biosynthetic reaction mixtures containing 4 mM Mg2+ results in a 3-7-fold increase in activity) [Hatanaka 1987a]; Co2+ (divalent cation required, Mn2+, Co2+, or Mg2+. Mn2+ is most effective) [Hatanaka 1987a]; Mg2+ (divalent cation required, Mn2+, Co2+, or Mg2+. Mn2+ is most effective. Activity is maximal when Mg2+ is in excess of ATP) [Hatanaka 1987a]; Mn2+ (divalent cation required, Mn2+, Co2+, or Mg2+. Mn2+ is most effective. Activity is maximal at a ratio of ATP to Mn2+ of 1.0) [Hatanaka 1987a]
Inhibitors (-) in Bifidobacterium pseudolongum: adenosine (more potent inhibitor in the reaction with Mg2+ than with Mn2+) [Hatanaka 1987a]; ADP (more potent inhibition in the reaction with Mg2+ than with Mn2+) [Hatanaka 1987a]; Ala (more inhibition by L-Ala and glycine in the mixture with Mn2+ than with Mg2+) [Hatanaka 1987a]; AMP (more potent inhibitor in the reaction with Mg2+ than with Mn2+) [Hatanaka 1987a]; ATP (ATP in excess of Mg2+) [Hatanaka 1987a]; Ca2+ [Hatanaka 1987a]; Cu2+ [Hatanaka 1987a]; Fe2+ [Hatanaka 1987a]; Gly (more inhibition by L-Ala and Gly in the mixture with Mn2+ than with Mg2+) [Hatanaka 1987a]; Hg2+ [Hatanaka 1987a]; Ni2+ [Hatanaka 1987a]; Zn2+ [Hatanaka 1987a]; adenosine [Hatanaka 1987b]; ADP [Hatanaka 1987b]
KM in Bifidobacterium pseudolongum: 0.69 mM for NH4+ (NH4+, Mg2+-stimulated) [Hatanaka 1987a]; 0.71 mM for NH4+ (Mn2+-stimulated) [Hatanaka 1987a]; 1.5 mM for ATP (Mg2+-stimulated) [Hatanaka 1987a]; 2.1 mM for L-Glu (Mn2+-stimulated) [Hatanaka 1987a]; 2.5 mM for ATP (Mn2+-stimulated) [Hatanaka 1987a]; 18 mM for L-Glu (Mg2+-stimulated) [Hatanaka 1987a]
Specific activity in Bifidobacterium pseudolongum: 99.6 µmol/min/mg (gamma-glutamyl transferase assay) [Hatanaka 1987a]
Molecular weight in Bifidobacterium pseudolongum: 500000 Da (gel filtration) [Hatanaka 1987a]
pH optimum in Bifidobacterium pseudolongum: 6-6.5 (biosynthetic reaction, with 30 mM Mg2+) [Hatanaka 1987a]; 6.5 (gamma-glutamylhydroxamate forming reaction) [Hatanaka 1987a]; 6-6.5 [Hatanaka 1987b]
pH stability in Bifidobacterium pseudolongum: 6 (60°C, 10 min, 58% loss of activity) [Hatanaka 1987a]
Thermal stability in Bifidobacterium pseudolongum: 60 °C (pH 6.0, 10 min, 68% loss of activity) [Hatanaka 1987a]

Protein in Trichormus azollae: glnA (Q9RHZ1) (cyanobacterium) [Crespo 1999]
Natural substrates and products in Trichormus azollae: ATP + glutamate + NH4+ <=> ADP + phosphate + L-glutamine (central enzyme of nitrogen metabolism) [Crespo 1999]
Substrates and products in Trichormus azollae: ATP + glutamate + NH4+ <=> ADP + phosphate + L-glutamine [Crespo 1999]
Inhibitors (-) in Trichormus azollae: L-methionine-DL-sulfoximine (MSX, complete inactivation of wild-type and mutant enzymes except D51E mutant, which shows only 10% inhibition) [Crespo 1999]; Phosphinothricin (PPT, complete inactivation of wild-type and mutant enzymes except D51E mutant, which shows 70% inhibition) [Crespo 1999]
Ki in Trichormus azollae: 0.0002 mM for L-methionine-DL-sulfoximine (wild-type enzyme, biosynthetic reaction, pH 7.0, 30°C) [Crespo 1999]; 0.0003 mM for Phosphinothricin (wild-type enzyme, biosynthetic reaction, pH 7.0, 30°C) [Crespo 1999]; 0.1 mM for Phosphinothricin (D51E mutant enzyme, biosynthetic reaction, pH 7.0, 30°C) [Crespo 1999]; 2.94 mM for L-methionine-DL-sulfoximine (D51E mutant enzyme, biosynthetic reaction, pH 7.0, 30°C) [Crespo 1999]
KM in Trichormus azollae: 0.05 mM for ATP (D51A mutant, pH 7.0, 30°C) [Crespo 1999]; 0.05 mM for NH4+ (wild type enzyme, pH 7.0, 30°C) [Crespo 1999]; 0.07 mM for ATP (D51S mutant, pH 7.0, 30°C) [Crespo 1999]; 0.12 mM for ATP (D51N mutant, pH 7.0, 30°C) [Crespo 1999]; 0.21 mM for ATP (wild type enzyme, pH 7.0, 30°C) [Crespo 1999]; 0.32 mM for L-glutamate (D51A mutant, pH 7.0, 30°C) [Crespo 1999]; 0.37 mM for L-glutamate (D51S mutant, pH 7.0, 30°C) [Crespo 1999]; 0.55 mM for NH4+ (D51E mutant, pH 7.0, 30°C) [Crespo 1999]; 0.85 mM for L-glutamate (D51N mutant, pH 7.0, 30°C) [Crespo 1999]; 0.92 mM for NH4+ (D51N mutant, pH 7.0, 30°C) [Crespo 1999]; 1.5 mM for L-glutamate (wild type enzyme, pH 7.0, 30°C) [Crespo 1999]; 5.95 mM for NH4+ (D51S mutant, pH 7.0, 30°C) [Crespo 1999]; 10.6 mM for ATP (D51E mutant, pH 7.0, 30°C) [Crespo 1999]; 12.45 mM for NH4+ (D51A mutant, pH 7.0, 30°C) [Crespo 1999]; 16 mM for L-glutamate (D51E mutant, pH 7.0, 30°C) [Crespo 1999]
kcat in Trichormus azollae: 0.33 s-1 for L-glutamate (D51E mutant, pH 7.0, 30°C) [Crespo 1999]; 2.6 s-1 for L-glutamate (D51A mutant, pH 7.0, 30°C) [Crespo 1999]; 13.1 s-1 for L-glutamate (D51S mutant, pH 7.0, 30°C) [Crespo 1999]; 42 s-1 for L-glutamate (wild type enzyme, pH 7.0, 30°C) [Crespo 1999]
Variants in Trichormus azollae: D51A (7% of activity in forward reaction, 4% of activity in reverse reaction no effect on protein structure) [Crespo 1999]; D51E (5% of activity in forward reaction, 87% of activity in reverse reaction no effect on protein structure) [Crespo 1999]; D51N (1.7% of activity in forward reaction, 2.4% of activity in reverse reaction no effect on protein structure) [Crespo 1999]; D51R (complete loss of activity, no effect on protein structure) [Crespo 1999]; D51S (24% of activity in forward reaction, 15% of activity in reverse reaction, no effect on protein structure) [Crespo 1999]
Cloning in Trichormus azollae: mutant and native enzymes expressed in Escherichia coli ET6017 [Crespo 1999]
Purification in Trichormus azollae: recombinant enzymes and enzyme from host strain [Crespo 1999]
Names used in Trichormus azollae: GlnA [Crespo 1999]

Protein in Hordeum vulgare: studied in [Jaindl 2006]; P13564 (isozyme GS1; P13564: isozyme GS2) [Berlicki 2008]; P13564 (cv. Steffi, isozyme GS2) [Schildhauer 2008]; cv. Kompakt [Brestic 2014]
Reaction and mechanism in Hordeum vulgare: ATP + L-glutamate + NH3 = ADP + phosphate + L-glutamine (reaction mechanism) [Berlicki 2008]
Natural substrates and products in Hordeum vulgare: ATP + L-glutamate + NH3 -> ADP + phosphate + L-glutamine [Berlicki 2008, Brestic 2014]; ATP + L-glutamate + NH3 -> ADP + phosphate + L-glutamine (senescence-specific downregulation of plastidic glutamine synthetase isozyme GS2, this is retarded by fertilisation of plants with nitrate or ammonium, but not urea, at the onset of leaf senescence, GS2 downregulation preceeds upregulation of lysine-ketoglutarate reductase and saccharopine dehydrogenase, overview) [Schildhauer 2008]
Substrates and products in Hordeum vulgare: ATP + L-Glu + NH4+ -> ADP + phosphate + L-Gln [Jaindl 2006]; ATP + L-glutamate + NH3 -> ADP + phosphate + L-glutamine (a two-step reaction with phosphorylation of L-glutamate by ATP to give gamma-glutamyl phosphate followed by addition of ammonia and release of phosphate resulting in L-glutamine, phopshate and ADP) [Berlicki 2008]; structure-activity relationship, overview [Berlicki 2008]; ATP + L-glutamate + NH3 -> ADP + phosphate + L-glutamine [Schildhauer 2008]
Cofactors in Hordeum vulgare: ATP [Berlicki 2008, Schildhauer 2008, Brestic 2014]
Metals and ions in Hordeum vulgare: Mg2+ [Berlicki 2008, Schildhauer 2008]; Mg2+ (required) [Brestic 2014]
Activators (+) in Hordeum vulgare: glucose shows little tendency to protect the enzyme from loss of activity [Jaindl 2006]; myo-inositol (0.4 M protects enzymatic activity during heat treatment) [Jaindl 2006]; pinitol (0.4 M results in maintenance of activity to 90% and 50% during heat treatment) [Jaindl 2006]
Inhibitors (-) in Hordeum vulgare: structure-activity relationships and inhibitor design, overview; structure-activity relationships and inhibitor design, overview [Berlicki 2008]; Phosphinothricin (isolated from Streptomyces viridochromogenes; isolated from Streptomyces viridochromogenes) [Berlicki 2008]
Ki in Hordeum vulgare: 0.0035 mM for Phosphinothricin (isozyme GS1) [Berlicki 2008]; 0.006 mM for Phosphinothricin (isozyme GS2) [Berlicki 2008]
Function in Hordeum vulgare: physiological function (the rate-limiting step in photorespiration is the reassimilation of ammonia catalyzed by chloroplastic glutamine synthetase isozyme 2 (GS2). In plants, GS2 together with ferredoxin-dependent glutamate synthase (Fd-GOGAT) plays a major role in re-assimilation of ammonium liberated in mitochondria by the glycine decarboxylase, in the pathway known as glutamine synthetase/glutamate synthase (GS/GOGAT) cycle in chloroplasts. The product of this cycle, glutamate, is required for one of the peroxisomal transamination reactions) [Brestic 2014]
Localisation in Hordeum vulgare: chloroplast (isozyme GS2) [Schildhauer 2008]; chloroplast [Brestic 2014]
Source tissue in Hordeum vulgare: leaf [Jaindl 2006, Brestic 2014]; leaf (isozyme GS2 expression levels in response to nitrate and ammonium levels, overview) [Schildhauer 2008]
Variants in Hordeum vulgare: determination and photosynthetic responses of GS2 mutant of barley with reduced activity of chloroplastic glutamine synthetase, overview. The mutation of the enzyme not directly associated with conversion of light energy leads to significant modifications of structure and function of photosystems [Brestic 2014]
Subunits in Hordeum vulgare: decamer [Berlicki 2008]
Thermal stability in Hordeum vulgare: 35 °C (retains normal activity after heating for 5 min at 35°C) [Jaindl 2006]; 40-55 °C (activity decreases to 50% on heating at 40°C and to 10% or less on incubation at 55°C) [Jaindl 2006]
Stability in Hordeum vulgare: myo-inositol (0.4 M) protects enzymatic activity during heat treatment, pinitol (0.4 M) results in maintenance of activity to 90% and 50% during heat treatment, glucose shows little tendency to protect the enzyme from loss of activity [Jaindl 2006]
Cloning in Hordeum vulgare: quantitative RT-PCR expression analysis [Schildhauer 2008]
Purification in Hordeum vulgare: Makroprep HighQ chromatography [Jaindl 2006]
Names used in Hordeum vulgare: L-Glutamine synthetase [Jaindl 2006]; Glutamine synthetase [Berlicki 2008, Schildhauer 2008]; GS2 [Brestic 2014]

Protein in Secale cereale x Triticum aestivum: variety Malno [Bielawski 1994]; triticale, cultivar Fidelio [Kwinta 2006]
Substrates and products in Secale cereale x Triticum aestivum: ATP + L-Glu + NH4+ -> ADP + phosphate + L-Gln [Bielawski 1994, Kwinta 2006]
Metals and ions in Secale cereale x Triticum aestivum: Co2+ (can partially replace Mg2+ in activation) [Bielawski 1994]; Mg2+ (divalent metal ion required, Mg2+ is most effective. Maximal activation of GS1 at 5 mM and of GS2 at 20 mM) [Bielawski 1994]; Mn2+ (can partially replace Mg2+ in activation) [Bielawski 1994]; Cd2+ (0.5 mM, activity rises by 96%) [Kwinta 2006]
Inhibitors (-) in Secale cereale x Triticum aestivum: Cd2+ (0.5 mM, activity is reduced by 60%) [Kwinta 2006]
Specific activity in Secale cereale x Triticum aestivum: 33.5 µmol/min/mg (chloroplastic isoform GS2) [Bielawski 1994]; 35.1 µmol/min/mg (cytoplasmic isoform GS1) [Bielawski 1994]
Localisation in Secale cereale x Triticum aestivum: chloroplast (chloroplastic isoform GS2) [Bielawski 1994]; cytoplasm (cytoplasmic isoform GS1) [Bielawski 1994]; chloroplast [Kwinta 2006]; cytoplasm [Kwinta 2006]
Source tissue in Secale cereale x Triticum aestivum: shoot (of seedlings) [Bielawski 1994]; root [Kwinta 2006]; seedling [Kwinta 2006]; shoot [Kwinta 2006]
Subunits in Secale cereale x Triticum aestivum: octamer (8 * 48000, isoform GS2, SDS-PAGE) [Bielawski 1994]; octamer (8 * 38000, isoform GS1, SDS-PAGE) [Bielawski 1994]
Molecular weight in Secale cereale x Triticum aestivum: 38000 Da (8 * 38000, isoform GS1, SDS-PAGE) [Bielawski 1994]; 48000 Da (8 * 48000, isoform GS2, SDS-PAGE) [Bielawski 1994]; 305000 Da (isoform GS1, gel filtration) [Bielawski 1994]; 385200 Da (isoform GS2, gel filtration) [Bielawski 1994]
pH optimum in Secale cereale x Triticum aestivum: 5.3 (isoform GS1, Mn2+-activated enzyme) [Bielawski 1994]; 5.4 (isoform GS2, Mn2+-activated enzyme) [Bielawski 1994]; 6.8 (isoform GS1, Co2+-activated enzyme) [Bielawski 1994]; 7 (isoform GS2, Co2+-activated enzyme) [Bielawski 1994]; 7.7 (isoform GS1, Mg2+-activated enzyme) [Bielawski 1994]; 8.2 (isoform GS2, Mg2+-activated enzyme) [Bielawski 1994]
Purification in Secale cereale x Triticum aestivum: cytoplasmic isoform GS1 and chloroplastic isoform GS2 [Bielawski 1994]; DEAE-Sepharose Cl-6B chromatography [Kwinta 2006]
Names used in Secale cereale x Triticum aestivum: Glutamine synthetase [Kwinta 2006]; GS1 (cytoplasmic enzyme form) [Kwinta 2006]; GS2 (chloroplastic enzyme form) [Kwinta 2006]

Protein in Pseudomonas taetrolens: srain Y-30 [Yamamoto 2004]
Substrates and products in Pseudomonas taetrolens: ATP + L-Glu + ethylamine -> ADP + phosphate + L-Gln + ? (1% of the activity with NH4+, at pH 8.0, activated with 30 mM Mg2+) [Yamamoto 2004]; ATP + L-Glu + hydroxylamine -> ADP + phosphate + L-Gln + ? (32% of the activity with NH4+) [Yamamoto 2004]; ATP + L-Glu + methylamine -> ADP + phosphate + L-Gln + ? (7% of the activity with NH4+, at pH 8.0, activated with 30 mM Mg2+) [Yamamoto 2004]; ATP + L-Glu + NH4+ -> ADP + phosphate + L-Gln [Yamamoto 2004]; GTP + L-Glu + NH4+ -> GDP + phosphate + L-Gln (26% of the activity with ATP) [Yamamoto 2004]; ITP + L-Glu + NH4+ -> IDP + phosphate + L-Gln (18% of the activity with ATP) [Yamamoto 2004]
Metals and ions in Pseudomonas taetrolens: Mg2+ (activates, optimum: 15 mM) [Yamamoto 2004]; Mn2+ (activates with 11% of the efficiency of the activation with Mg2+, optimum: 3-4 mM) [Yamamoto 2004]
KM in Pseudomonas taetrolens: 0.56 mM for NH4+ (pH 8.0, 30 mM Mg2+) [Yamamoto 2004]; 0.59 mM for NH4+ (pH 7.5, 3 mM MN2+) [Yamamoto 2004]; 1.3 mM for ATP (pH 11.0, 30 mM Mg2+) [Yamamoto 2004]; 1.4 mM for ATP (pH 8.0, 3 mM Mn2+) [Yamamoto 2004]; 1.4 mM for ATP (pH 8.5, 30 mM Mg2+) [Yamamoto 2004]; 1.5 mM for ATP (pH 7.5, 3 mM MN2+) [Yamamoto 2004]; 1.5 mM for ATP (pH 8.5, 3 mM Mn2+) [Yamamoto 2004]; 2 mM for ATP (pH 8.0, 30 mM Mg2+) [Yamamoto 2004]; 20 mM for methylamine (pH 8.0, 3 mM Mn2+) [Yamamoto 2004]; 100 mM for methylamine (pH 8.5, 30 mM Mg2+) [Yamamoto 2004]; 500 mM for ethylamine (pH 8.5, 3 mM Mn2+) [Yamamoto 2004]; 700 mM for ethylamine (pH 11.0, 30 mM Mg2+) [Yamamoto 2004]
Specific activity in Pseudomonas taetrolens: 1.17 µmol/min/mg [Yamamoto 2004]
Subunits in Pseudomonas taetrolens: dodecamer (12 * 55000, SDS-PAGE) [Yamamoto 2004]
Molecular weight in Pseudomonas taetrolens: 55000 Da (12 * 55000, SDS-PAGE) [Yamamoto 2004]; 66000 Da (gel filtration) [Yamamoto 2004]
pH optimum in Pseudomonas taetrolens: 7.5 (activated with 3 mM Mn2+) [Yamamoto 2004]; 8 (activated by 30 mM Mg2+) [Yamamoto 2004]; 8.5 (Mn2+-dependent reaction with ethylamine) [Yamamoto 2004]; 11 (Mg2+-dependent reaction with ethylamine) [Yamamoto 2004]
pH stability in Pseudomonas taetrolens: 6 (stable) [Yamamoto 2004]
Thermal stability in Pseudomonas taetrolens: 55 °C (10 min, stable) [Yamamoto 2004]; 65 °C (10 min, 40% loss of activity) [Yamamoto 2004]
Storage in Pseudomonas taetrolens: -20°C, stable for two months [Yamamoto 2004]; 5°C, about 95% of the initial activity is maintained for 30 days in a state of ammonium sulfate precipitate (70% saturation) [Yamamoto 2004]
Application in Pseudomonas taetrolens: synthesis (isolated glutamine synthetase forms theanine in the mixture with the yeast fermentation system, production in high concentrations can be achieved) [Yamamoto 2004]

Protein in Bifidobacterium breve: studied in [Hatanaka 1987a]; subspecies breve a; subspecies parvulorum a [Hatanaka 1987b]
Substrates and products in Bifidobacterium breve: ATP + L-Glu + ethylamine -> ADP + phosphate + ? (slightly effective) [Hatanaka 1987a]; ATP + L-Glu + hydroxylamine -> ADP + phosphate + gamma-glutamyl hydroxamate (13% of the activity relative to NH4+) [Hatanaka 1987a]; ATP + L-Glu + methylamine -> ADP + phosphate + ? (slightly effective) [Hatanaka 1987a]; ATP + L-Glu + NH4+ -> ADP + phosphate + L-Gln [Hatanaka 1987a, Hatanaka 1987b]; Gln + hydroxylamine + ADP -> gamma-Glutamylhydroxamate + NH4+ + ? [Hatanaka 1987a]; GTP + L-Glu + NH4+ -> GDP + phosphate + L-Gln (no activity) [Hatanaka 1987a]
Metals and ions in Bifidobacterium breve: Co2+ (maximal activity at a ration of ATP to Co2+ of 1.0. The addition of 3 mM Co2+ to the biosynthetic reaction mixtures containing 4 mM Mg2+ results in a 3-7-fold increase in activity) [Hatanaka 1987a]; Co2+ (divalent cation required, Mn2+, Co2+, or Mg2+. Mn2+ is most effective) [Hatanaka 1987a]; Mg2+ (divalent cation required, Mn2+, Co2+, or Mg2+. Mn2+ is most effective. Activity is maximal when Mg2+ is in excess of ATP) [Hatanaka 1987a]; Mn2+ (divalent cation required, Mn2+, Co2+, or Mg2+. Mn2+ is most effective. Activity is maximal at a ratio of ATP to Mn2+ of 1.0) [Hatanaka 1987a]
Inhibitors (-) in Bifidobacterium breve: adenosine (more potent inhibitor in the reaction with Mg2+ than with Mn2+) [Hatanaka 1987a]; ADP (more potent inhibition in the reaction with Mg2+ than with Mn2+) [Hatanaka 1987a]; Ala (more inhibition by L-Ala and glycine in the mixture with Mn2+ than with Mg2+) [Hatanaka 1987a]; AMP (more potent inhibitor in the reaction with Mg2+ than with Mn2+) [Hatanaka 1987a]; ATP (ATP in excess of Mg2+) [Hatanaka 1987a]; Gly (more inhibition by L-Ala and Gly in the mixture with Mn2+ than with Mg2+) [Hatanaka 1987a]; adenosine [Hatanaka 1987b]; ADP [Hatanaka 1987b]
KM in Bifidobacterium breve: 0.59 mM for NH4+ (Mg2+-stimulated) [Hatanaka 1987a]; 0.69 mM for NH4+ (Mn2+-stimulated) [Hatanaka 1987a]; 1.3 mM for L-Glu (Mn2+-stimulated) [Hatanaka 1987a]; 2.3 mM for ATP (Mn2+-stimulated) [Hatanaka 1987a]; 21 mM for L-Glu (Mg2+-stimulated) [Hatanaka 1987a]
Specific activity in Bifidobacterium breve: 73.2 µmol/min/mg (gamma-glutamyl transferase assay) [Hatanaka 1987a]
Molecular weight in Bifidobacterium breve: 500000 Da (gel filtration) [Hatanaka 1987a]
pH optimum in Bifidobacterium breve: 6-6.5 (biosynthetic reaction, with 30 mM Mg2+) [Hatanaka 1987a]; 6.5 (gamma-glutamylhydroxamate forming reaction) [Hatanaka 1987a]; 6-6.5 [Hatanaka 1987b]
pH stability in Bifidobacterium breve: 6 (60°C, 10 min, 0.1 M imidazole-HCl buffer, 50% loss of activity) [Hatanaka 1987a]
Thermal stability in Bifidobacterium breve: 60 °C (pH 6.0, 10 min, 50% loss of activity) [Hatanaka 1987a]

Protein in [Bacillus] caldolyticus: two enzyme forms: EI and EII [Wedler 1980]; two isoforms: E-I and E-II [Merkler 1987]
Substrates and products in [Bacillus] caldolyticus: ATP + L-Glu + NH4+ -> ADP + phosphate + L-Gln (enzyme form EII is almost absolutely specific for ATP, but enzyme form E1 can also use ITP, GTP and UTP) [Wedler 1980]; Gln + hydroxylamine + ADP -> gamma-Glutamylhydroxamate + NH4+ + ? [Wedler 1980]; GTP + L-Glu + NH4+ -> GDP + phosphate + L-Gln (enzyme form EII is almost absolutely specific for ATP, but enzyme form E1 can also use ITP, GTP and UTP) [Wedler 1980]; ITP + L-Glu + NH4+ -> IDP + phosphate + L-Gln (enzyme form EII is almost absolutely specific for ATP, but E1 can also use ITP, GTP and UTP) [Wedler 1980]; UTP + L-Glu + NH4+ -> UDP + phosphate + L-Gln (enzyme form EII is almost absolutely specific for ATP, but E1 can also use ITP, GTP and UTP) [Wedler 1980]; ATP + L-Glu + NH4+ -> ADP + phosphate + L-Gln [Merkler 1987]
Metals and ions in [Bacillus] caldolyticus: Cd2+ (activates enzyme form EII more than EI) [Wedler 1980]; Co2+ (only enzyme form E1 is activated) [Wedler 1980]; Mg2+ (divalent cation required, enzyme form EI is more active with Mg2+ than with Mn2+, but EII is more active with Mn2+ than Mg2+) [Wedler 1980]; Mn2+ (divalent cation required, enzyme form EI is more active with Mg2+ than with Mn2+, but EII is more active with Mn2+ than Mg2+) [Wedler 1980]
KM in [Bacillus] caldolyticus: 0.2 mM for NH4+ (NH4+, biosynthetic assay, Mg2+-activated, enzyme form EII) [Wedler 1980]; 0.35 mM for hydroxylamine (Mn2+-activated, enzyme form EII) [Wedler 1980]; 0.4 mM for hydroxylamine (Mn2+-activated, enzyme form EI) [Wedler 1980]; 0.48 mM for NH4+ (biosynthetic assay, Mn2+-stimulated, enzyme form EI) [Wedler 1980]; 0.53 mM for ATP (biosynthetic assay, Mg2+-activated, enzyme form EII) [Wedler 1980]; 0.56 mM for NH4+ (hydroxylamine, Mg2+-activated, enzyme form EII) [Wedler 1980]; 1.5 mM for ATP (ATP, biosynthetic assay, Mn2+-activated, enzyme form EII) [Wedler 1980]; 2.9 mM for ATP (biosynthetic assay, Mg2+-activated, enzyme form EI) [Wedler 1980]; 3 mM for Glu (ATP, biosynthetic assay, Mn2+-activated, enzyme form EI) [Wedler 1980]; 17 mM for L-Glu (biosynthetic assay, Mg2+-activated, enzyme form I or Mn2+-activated, enzyme form EII.) [Wedler 1980]; 18 mM for L-Glu (L-Glu, biosynthetic assay, Mg2+-activated, enzyme form EII) [Wedler 1980]
Subunits in [Bacillus] caldolyticus: dodecamer (12 * 51000, SDS-PAGE) [Wedler 1980]
Molecular weight in [Bacillus] caldolyticus: 51000 Da (12 * 51000, SDS-PAGE) [Wedler 1980]; 330000-370000 Da (gel filtration) [Wedler 1980]
pH optimum in [Bacillus] caldolyticus: 6-6.5 (Mn2+-stimulated activity, enzyme forms EI and EII, with a ratio of Mn2+ to ATP of 1.0) [Wedler 1980]; 7.5 (Mg2+-stimulated enzyme, at a ratio of Mg2+ to ATP of above 2) [Wedler 1980]
Thermal stability in [Bacillus] caldolyticus: 75 °C (thermal denaturation above, even with substrates bound) [Wedler 1980]; kinetics of thermal denaturation as a function of temperature [Merkler 1987]
Purification in [Bacillus] caldolyticus: two enzyme forms EI and EII [Wedler 1980]
Renaturation in [Bacillus] caldolyticus: mechanism of unfolding and refolding. More than 90% reconstitution of isoform E-I upon removal of 7-8 M guanidine-hydrochloride in the presence of 2-mercaptoethanol [Merkler 1987]

Protein in Clostridium pasteurianum: studied in [Krishnan 1986]
Substrates and products in Clostridium pasteurianum: ATP + L-Glu + hydroxylamine -> ADP + phosphate + gamma-glutamyl hydroxamate [Krishnan 1986]; ATP + L-Glu + NH4+ -> ADP + phosphate + L-Gln [Krishnan 1986]; Gln + hydroxylamine + ADP -> gamma-Glutamylhydroxamate + NH4+ + ? [Krishnan 1986]
Metals and ions in Clostridium pasteurianum: Mg2+ (maximal activity at a ratio of Mg2+ to ATP of 2) [Krishnan 1986]; Mn2+ (maximal synthetase activity occurs when the ratio of Mg2+ to ATP is 2) [Krishnan 1986]
Inhibitors (-) in Clostridium pasteurianum: Ala [Krishnan 1986]; Asp [Krishnan 1986]; Gly [Krishnan 1986]; Ser [Krishnan 1986]
KM in Clostridium pasteurianum: 0.34 mM for ATP [Krishnan 1986]; 2.5 mM for ATP (arsenate) [Krishnan 1986]; 3.4 mM for L-Glu (synthetase reaction) [Krishnan 1986]; 3.8 mM for ADP [Krishnan 1986]; 4.1 mM for hydroxylamine (transferase reaction) [Krishnan 1986]; 14.7 mM for Gln [Krishnan 1986]; 22.2 mM for L-Gln (transferase reaction) [Krishnan 1986]
Subunits in Clostridium pasteurianum: eicosamer (20 * 50000, SDS-PAGE) [Krishnan 1986]
Molecular weight in Clostridium pasteurianum: 50000 Da (20 * 50000, SDS-PAGE) [Krishnan 1986]; 1000000 Da (gel filtration) [Krishnan 1986]
pH optimum in Clostridium pasteurianum: 7.2 (gamma-glutamyl transferase activity and with ATP + L-Gln + hydroxylamine as substrates) [Krishnan 1986]
pH range in Clostridium pasteurianum: 6-8 (pH 6.0: about 60% of maximal activity, pH 8.0: about 55% of maximal activity, glutamyl transferase activity) [Krishnan 1986]; 6-9 (Ph 6.0: about 30% of maximal activity, pH 9.0: about 20% of maximal activity, ATP + L-Glu + hydroxylamine) [Krishnan 1986]
Temperature optimum in Clostridium pasteurianum: 50 °C (synthetase and gamma-glutamyl transferase activity) [Krishnan 1986]
Temperature range in Clostridium pasteurianum: 20-60 °C (20°C: about 40% of maximal activity, 60°C: about 65% of maximal activity, glutamyl transferase activity) [Krishnan 1986]; 40-60 °C (40°C: about 45% of maximal activity, 60°C: about 75% of maximal activity, glutamyl transferase activity) [Krishnan 1986]
Thermal stability in Clostridium pasteurianum: substrates, as L-Glu, Mg2+, and MgATP2- protect synthetase and glutamyl transferase activity against thermal inactivation [Krishnan 1986]; 50 °C (half-life: 8 min, synthetase and glutamyl transferase activity) [Krishnan 1986]
Stability in Clostridium pasteurianum: purified enzyme being very unstable, is stabilized by 25% v/v glycerol [Krishnan 1986]; substrates, as L-Glu, Mg2+, and MgATP2- protect synthetase and glutamyl transferase activity against thermal inactivation [Krishnan 1986]
Storage in Clostridium pasteurianum: at 4°C or in the frozen state, 200 mM potassium phosphate buffer, pH 7.2, 10 mM 2-ketoglutarate, 5 mM 2-mercaptoethanol, 1 mM EDTA, total loss of activity after 24 h, in presence of 25%-50% glycerol 80-90% retention of activity after 2 months [Krishnan 1986]

Protein in Phormidium laminosum: studied in [Blanco 1989]
Reaction and mechanism in Phormidium laminosum: ATP + L-glutamate + NH3 = ADP + phosphate + L-glutamine (ordered three-reactant system with the binding order: NH4+, L-Glu and ATP) [Blanco 1989]
Substrates and products in Phormidium laminosum: ATP + L-Glu + NH4+ -> ADP + phosphate + L-Gln [Blanco 1989]
Metals and ions in Phormidium laminosum: Co2+ (partially effective as activator of biosynthetic activity and transferase activity, half-maximal activation of biosynthetic reaction at 6.3 mM) [Blanco 1989]; Cu2+ (partially effective as activator of transferase activity) [Blanco 1989]; Mg2+ (essential activator for biosynthetic activity, half-maximal activation at 18 mM. Partially effective as activator of transferase activity) [Blanco 1989]; Mn2+ (required for transferase activity) [Blanco 1989]; Zn2+ (partially effective as activator of biosynthetic activity, half-maximal activation at 6.3 mM) [Blanco 1989]
Inhibitors (-) in Phormidium laminosum: ADP (biosynthetic activity) [Blanco 1989]; Ala [Blanco 1989]; AMP (biosynthetic activity) [Blanco 1989]; Asp [Blanco 1989]; Gly [Blanco 1989]; L-Arg (biosynthetic activity) [Blanco 1989]; L-Glu (inhibition of transferase activity, no inhibition of biosynthetic activity) [Blanco 1989]; L-Lys [Blanco 1989]; L-Met [Blanco 1989]; L-methionine sulfoximine [Blanco 1989]; L-Tyr (inhibits transferase activity, no inhibition of biosynthetic activity) [Blanco 1989]; p-hydroxymercuribenzoate (biosynthetic activity) [Blanco 1989]; Ser [Blanco 1989]
Specific activity in Phormidium laminosum: 4.4 µmol/min/mg (biosynthetic assay) [Blanco 1989]; 152 µmol/min/mg (gamma-glutamylhydroxamate assay) [Blanco 1989]
Subunits in Phormidium laminosum: dodecamer (SDS-PAGE of 2-mercaptoethanol-treated enzyme) [Blanco 1989]
Molecular weight in Phormidium laminosum: 602000 Da (gel filtration) [Blanco 1989]
pH optimum in Phormidium laminosum: 7.2 [Blanco 1989]; 7.5 (transferase activity) [Blanco 1989]
Temperature optimum in Phormidium laminosum: 45 °C (transferase activity) [Blanco 1989]; 55 °C (biosynthetic activity) [Blanco 1989]
Stability in Phormidium laminosum: the presence of Mn2+ or Mg2+ drastically affects the thermostability of transferase activity and biosynthetic activity [Blanco 1989]
Storage in Phormidium laminosum: -20°C, stable for several months [Blanco 1989]

Protein in Solanum tuberosum: L. cv. Desiree, isoenzyme GS1; L. cv. Desiree, isoenzyme GS2 [Teixeira 2005]; cultivar Desiree [Teixeira 2007, Teixeira 2006]
Substrates and products in Solanum tuberosum: ATP + L-Glu + NH4+ -> ADP + phosphate + L-Gln [Teixeira 2007, Teixeira 2006]
Metals and ions in Solanum tuberosum: Na+ (highest activity at 50 mM) [Teixeira 2006]
Activators (+) in Solanum tuberosum: NaCl (0.25 mM increases GS activity in growing tubers) [Teixeira 2007]; NaCl (increases activity at 100 mM) [Teixeira 2006]
Inhibitors (-) in Solanum tuberosum: NaCl (0.25 mM decreases GS activity to 29.9% in leaves, 40% in roots) [Teixeira 2007]
Localisation in Solanum tuberosum: chloroplast (isoenzyme GS2) [Teixeira 2005]; cytosol (isoenzyme GS1) [Teixeira 2005]; cytosol [Teixeira 2006]
Source tissue in Solanum tuberosum: leaf (decrease of GS2 during leaf senescence) [Teixeira 2005]; leaf (increase of GS1 during leaf senescence, isoenzyme GS1) [Teixeira 2005]; GS1 is the only glutamine synthase detected in nonphotosynthetic tissues and in later leaf senescing stages [Teixeira 2005]; root (isoenzyme GS1) [Teixeira 2005]; sprout (isoenzyme GS1) [Teixeira 2005]; stem (isoenzyme GS1) [Teixeira 2005]; tuber (sprouting, isoenzyme GS1) [Teixeira 2005]; leaf [Teixeira 2007]; root [Teixeira 2007]; tuber [Teixeira 2007]; callus [Teixeira 2006]
Subunits in Solanum tuberosum: x * 42000, isoenzyme GS1, SDS-PAGE [Teixeira 2005]; x * 45000, isoenzyme GS2, SDS-PAGE [Teixeira 2005]
Molecular weight in Solanum tuberosum: 42000 Da (x * 42000, isoenzyme GS1, SDS-PAGE) [Teixeira 2005]; 45000 Da (x * 45000, isoenzyme GS2, SDS-PAGE) [Teixeira 2005]
pI in Solanum tuberosum: 4.7 (isoenzyme GS2) [Teixeira 2005]; 4.8 (the GS1 polypeptide, less abundant and with pI 4.8, describes a short increase in its relative abundance from the second to the fourth leaf and then its abundance decreases as leaf age increased, being almost undetected in the sixth leaf extracts) [Teixeira 2005]; 5 (isoenzyme GS1, the polypeptide population with pI 5.0 is more abundant in all the leaf developmental stages analysed, and increases with leaf age) [Teixeira 2005]
Names used in Solanum tuberosum: GS1 [Teixeira 2005, Teixeira 2007, Teixeira 2006]; GS2 [Teixeira 2005]; Glutamine synthetase [Teixeira 2006]

References:
[Hatanaka 1987a] Hatanaka, M.; Tachiki, T.; Furukawa, R.; Tochikura, T. Purification and some properties of glutamine synthetases from Bifidobacteria (1987), Agric. Biol. Chem., 51, 425-433.
[Krishnan 1986] Krishnan, I.S.; Singhal, R.K.; Dua, R.D. Purification and characterization of glutamine synthetase from Clostridium pasteurianum (1986), Biochemistry, 25, 1589-1599.
[Wedler 1980] Wedler, F.C.; Shreve, D.S.; Kenney, R.M.; Ashour, A.E.; Carfi, J. Two glutamine synthetases from Bacillus caldolyticus, an extreme thermophile. Isolation, physicochemical and kinetic properties (1980), J. Biol. Chem., 255, 9507-9516.
[Hatanaka 1987b] Hatanaka, M.; Tachiki, T.; Kumagai, H.; Tochikura, T. Distribution and some properties of glutamine synthetase and glutamate dehydrogenase in Bifidobacteria (1987), Agric. Biol. Chem., 51, 251-252.
[Merkler 1987] Merkler, D.J.; Srikumar, K.; Wedler, F.C. Synergistic ligand protection and intermediates in the denaturation of extremely thermophilic glutamine synthetase (1987), Biochemistry, 26, 7805-7813.
[Blanco 1989] Blanco, F.; Alana, A.; Llama, M.J.; Serra, J.L. Purification and properties of glutamine synthetase from the non-N2-fixing cyanobacterium Phormidium laminosum (1989), J. Bacteriol., 171, 1158-1165.
[Bielawski 1994] Bielawski, W. Purification and partial characterization of glutamine synthetase isoforms from Triticale seedlings (1994), Acta Biochim. Pol., 41, 397-404.
[Crespo 1999] Crespo, J.L.; Guerrero, M.G.; Florencio, F.J. Mutational analysis of Asp51 of Anabaena azollae glutamine synthetase. D51E mutation confers resistance to the active site inhibitors L-methionine-DL-sulfoximine and phosphinothricin (1999), Eur. J. Biochem., 266, 1202-1209.
[Yamamoto 2004] Yamamoto, S.; Uchimura, K.; Wakayama, M.; Tachiki, T. Purification and characterization of glutamine synthetase of Pseudomonas taetrolens Y-30: an enzyme usable for production of theanine by coupling with the alcoholic fermentation system of baker's yeast (2004), Biosci. Biotechnol. Biochem., 68, 1888-1897.
[Teixeira 2005] Teixeira, J.; Pereira, S.; Canovas, F.; Salema, R. Glutamine synthetase of potato (Solanum tuberosum L. cv. Desiree) plants: cell- and organ-specific expression and differential developmental regulation reveal specific roles in nitrogen assimilation and mobilization (2005), J. Exp. Bot., 56, 663-671.
[Jaindl 2006] Jaindl, M.; Popp, M. Cyclitols protect glutamine synthetase and malate dehydrogenase against heat induced deactivation and thermal denaturation (2006), Biochem. Biophys. Res. Commun., 345, 761-765.
[Kwinta 2006] Kwinta, J.; Kozlik, D. Glutamine synthetase and glutamate dehydrogenase in cadmium-stressed triticale seedlings (2006), Acta Physiol. Plant., 28, 339-347.
[Teixeira 2007] Teixeira, J.; Pereira, S. High salinity and drought act on an organ-dependent manner on potato glutamine synthetase expression and accumulation (2007), Environ. Exp. Bot., 60, 121-126.
[Teixeira 2006] Teixeira, J.; Pereira, S.; Queiros, F.; Fidalgo, F. Specific roles of potato glutamine synthetase isoenzymes in callus tissue grown under salinity: molecular and biochemical responses (2006), Plant Cell Tissue Organ Cult., 87, 1-7.
[Berlicki 2008] Berlicki, L. Inhibitors of glutamine synthetase and their potential application in medicine (2008), Mini Rev. Med. Chem., 8, 869-878.
[Schildhauer 2008] Schildhauer, J.; Wiedemuth, K.; Humbeck, K. Supply of nitrogen can reverse senescence processes and affect expression of genes coding for plastidic glutamine synthetase and lysine-ketoglutarate reductase/saccharopine dehydrogenase (2008), Plant Biol., 10 Suppl 1, 76-84.
[Brestic 2014] Brestic, M.; Zivcak, M.; Olsovska, K.; Shao, H.B.; Kalaji, H.M.; Allakhverdiev, S.I. Reduced glutamine synthetase activity plays a role in control of photosynthetic responses to high light in barley leaves (2014), Plant Physiol. Biochem., 81, 74-83 .